Relations of Homo sapiens ZNF627 in Comparative Toxicogenomics Database, through Pathway Commons

ZNF627 is affected by 17beta-estradiol [PMID 23019147]; Arsenic [PMID 25304211]; N(alpha)-methyl-L-tryptophan [PMID 31054353]; Zinc deficiency [PMID 18593933]; acrolein [PMID 32699268]; acrylamide [PMID 32763439]; alpha-pinene [PMID 32699268]; cadmium atom [PMID 35301059]; cisplatin [PMID 27392435, 27594783]; clothianidin [PMID 31626844]; copper(II) sulfate [PMID 19549813]; coumestrol [PMID 19167446]; cyclosporin A [PMID 25562108]; ethyl methanesulfonate [PMID 23649840]; formaldehyde [PMID 20655997]; hydrogen peroxide [PMID 20044591]; leflunomide [PMID 28988120]; ozone [PMID 32699268]; paracetamol [PMID 22230336, 26690555]; resorcinol [PMID 22623647]; sodium arsenite [PMID 34032870]; sunitinib [PMID 31533062]; temozolomide [PMID 31758290]; urethane [PMID 28818685]; valproic acid [PMID 23179753, 25979313, 27188386].
ZNF627 is affected by volatile organic compound [PMID 32699268].